Regulon: Lysine regulon
Species: Klebsiella pneumoniae subsp. pneumoniae MGH 78578
Database: RegPrecise 3
Biological process: Lysine biosynthesis
Effector: Lysine
Regulator family: RF00168
Regulog: Lysine - Enterobacteriales
Regulator type: RNA regulatory element
Size: 1 genes in 1 operons
Method: comparative genomics reconstruction; positions are relative to the first gene's start codon

Regulated operons:
- lysC. Element: AATTGCCAGAAGAGG... at -416 (score 74.9). Genes: lysC (KPN_04412): Aspartokinase (EC 2.7.2.4).
